# DBN1
Organism: Homo sapiens
Identifier: Q16643
Protein name: Drebrin

Regulation collected from pathway and interaction resources:
1. CDK5 (Cyclin-dependent kinase 5) activates DBN1 [HPRD, PhosphoSite, REACH, RLIMS-P, SIGNOR, Sparser, iPTMnet, phosphoELM; PMID 23979715, 24637538, 28319065, 30467237, 25945928]
2. ABL2 (Tyrosine-protein kinase ABL2) acts on DBN1 [SPIKE; PMID 17892306, 20841568]
3. MAP3K3 (Mitogen-activated protein kinase kinase kinase 3) acts on DBN1 [PhosphoPoint, SPIKE; PMID 14743216, 17145710]
4. RIPK3 (Receptor-interacting serine/threonine-protein kinase 3) acts on DBN1 [PhosphoPoint, SPIKE; PMID 14743216, 17145710]
5. Signalling regulators without a cited paper, each acts on DBN1: ATM [PhosphoSite]
6. SOX11 (Transcription factor SOX-11) induces transcription of DBN1 [GOA; PMID 21124928]
7. Phosphorylation at Ser142 by CDK5 [PhosphoSite, REACH, RLIMS-P, SIGNOR, Sparser; PMID 23979715, 24637538, 25945928, 30467237]
8. Phosphorylation at Ser144 by CDK5 [HPRD, PhosphoSite, phosphoELM]
9. Phosphorylation at Ser342 by CDK5 [PhosphoSite]
10. Phosphorylation at Ser647 by ATM [PhosphoSite]
11. Binding partners, no direction known: CXCR4 [HINT, IntAct; PMID 20215400, 23926103]; GRB2 [HINT, IntAct, Lit-BM-17, SPIKE; PMID 12577067, 25814554, 17145710]; HOMER2 [HPRD, SPIKE; PMID 12676529, 16189514]; NIPBL [HPRD, SPIKE; PMID 16169070]; PTEN [HINT, Lit-BM-17; PMID 23940795, 26561776]; SUPT5H [HPRD, SPIKE; PMID 16169070, 17145710]; ZMYND8 [HINT, IntAct; PMID 28966017]

Intercellular roles and location: gap junction, intracellular